YEL1 (SGD:S000000156)
Organism: Saccharomyces cerevisiae S288C
Type: Gene Ontology causal activity model

Annotated activities:
- YEL1 has guanyl-nucleotide exchange factor activity [PMID 17786213]
- YEL1 acts in positive regulation of phosphatidylinositol biosynthetic process [PMID 18208507]
- YEL1 acts in actin cortical patch localization [PMID 18397879]
- YEL1 acts in intracellular protein localization [PMID 18397879]
Other statements:
- YEL1 (located in cellular bud neck) [PMID 14562095]
- YEL1 (located in cellular bud tip) [PMID 17786213]
- YEL1 (located in cytoplasm) [PMID 14562095]